Ligand: AGR2
Organism: Homo sapiens
Protein name: Anterior gradient protein 2 homolog

Receptors in cell-cell communication lists:
LYPD3 (Ly6/PLAUR domain-containing protein 3): listed by ConnectomeDB2025; most lists have ligand and receptor the other way round; PMID 32140067